Reaction: 2 Reduced glutathione + Tetrachlorohydroquinone <-> Oxidized glutathione + HCl + 2,3,6-Trichlorohydroquinone (SABIO-RK)
Pathways: Chlorocyclohexane and chlorobenzene degradation; Metabolic pathways; Microbial metabolism in diverse environments
KEGG Reaction: R05402